Prophage 3

Organism: Bacillus subtilis 168
Source: SubtiWiki functional category

Genes and their functions:
- bsuMA (BSU_06060): BsuM DNA modification
- bsuMB (BSU_06070): BsuM DNA modification
- bsuRA (BSU_06090): BsuM DNA restriction
- bsuRB (BSU_06100): BsuM DNA restriction
- bsuRC (BSU_06110): BsuM DNA restriction
- ydiM (BSU_06040): unknown
- ydjB (BSU_06120): unknown
- ydjC (BSU_06130): unknown
- ydzT/1 (BSU_06033): unknown
- ydzT/2 (BSU_06034): unknown
- ydzT/3 (BSU_06036): unknown
- ydzT/4 (BSU_06037): unknown
- ydzT/5 (BSU_06038): unknown
- ydzU (BSU_06048): unknown
- ydzV (BSU_06049): unknown
- ydzW/1 (BSU_06073): unknown
- ydzW/2 (BSU_06074): unknown
- ydzW/3 (BSU_06076): unknown
- ydzW/4 (BSU_06077): unknown
- ydzW/5 (BSU_06078): unknown
- ydzW/6 (BSU_06079): unknown
- ydzW/7 (BSU_06083): unknown

Parent categories: Prophages and mobile genetic elements > Prophages
